Organism: Mus musculus
Source: PhosphoSitePlus regulatory sites

Modified sites with a known effect (1):
- T251 phosphorylation: PLGAIPItDCLFCSH | domain zf-C2H2_2 | function: protein stabilization; molecular association, regulation; enzymatic activity, induced | process: apoptosis, induced; transcription, induced; signaling pathway regulation | PMID 28195154

Protein: Znf622 (zinc finger protein 622)
Protein type: Transcription factor
UniProt: Q91VY9
